3,3',5,5'-tetraiodo-L-thyronine (cpd27373) in ModelSEED biochemistry

formula C15H11I4NO4, charge 0, mass 777.0; SMILES [NH3+][C@@H](Cc1cc(I)c(Oc2cc(I)c(O)c(I)c2)c(I)c1)C(=O)[O-]; InChIKey XUIIKFGFIJCVMT-LBPRGKRZSA-N

Synonyms: 3,5,3',5'-tetraiodo-L-thyronine; 4-(4-hydroxy-3,5-diiodophenoxy)-3,5-diiodo-L-phenylalanine; O-(4-hydroxy-3,5-diiodophenyl)-3,5-diiodo-L-tyrosine; L-T4; L-thyroxine; T4; levothyroxin; levothyroxine

MetaCyc L-THYROXINE

Formed in:
- H+ + I- + 3,3',5'-Triiodo-L-thyronine + Acceptor <=> Donor-H2 + 3,3',5,5'-tetraiodo-L-thyronine (rxn17371, EC 1.97.1.11)
- H2O + Thyroglobulin-L-thyroxines <=> 3,3',5,5'-tetraiodo-L-thyronine + Unspecified-Degradation-Products (rxn20950)
- 3-iodothyronamine => 3,3',5,5'-tetraiodo-L-thyronine (rxn20971)
- Adenosine 3-5-bisphosphate + H+ + L-tyrosine, O-(3,5-diiodo-4-(sulfooxy)phenyl)-3,5-diiodo- => 3-phosphoadenylylsulfate + 3,3',5,5'-tetraiodo-L-thyronine (rxn20973, EC 2.8.2.1)
- H+ + I- + T3 + Acceptor <=> Donor-H2 + 3,3',5,5'-tetraiodo-L-thyronine (rxn27329, EC 1.97.1.10)
Consumed in:
- UDPglucuronate + 3,3',5,5'-tetraiodo-L-thyronine => UDP + H+ + L-thyroxine phenolic beta-D-glucuronide (rxn20964, EC 2.4.1.17)
- UDPglucuronate + 3,3',5,5'-tetraiodo-L-thyronine <=> UDP + H+ + L-thyroxine acyl beta-D-glucuronide (rxn20966, EC 2.4.1.17)
- 3,3',5,5'-tetraiodo-L-thyronine => TA4 (rxn20969)